Pathway figure: Postulated pathway for the metabolism of ethylene glycol in Pseudomonas putida strains KT2440 and JM37
Paper: Ethylene Glycol Metabolism by Pseudomonas putida. Björn Mückschel, et al. Appl Environ Microbiol. 2012 Dec;78(24):8531-8539. PMC3502918, F4

Caption: Postulated pathway for the metabolism of ethylene glycol in Pseudomonas putida strains KT2440 and JM37. The enzymes and/or metabolites identified in response to ethylene glycol in KT2440 are depicted in black. Additional pathways identified in strain JM37 are shown in gray. Detailed descriptions of the pathways are given in the text.
